Operon: mepH
Species: Escherichia coli K-12 MG1655
Database: RegulonDB 14.5
Location: 1734435-1735250, forward strand
Promoter sequences: the transcription start is the capital letter

Genes in order:
1. mepH (b1655): peptidoglycan endopeptidase/peptidoglycan L,D-carboxypeptidase MepH

Transcription units:
- mepH, from promoter mepHp (sigma70), start -78 from mepH, sequence atttttttgcgctcgccaacgaaacgtattttttaacaataaaagctattaactttctctTcttctatgcattagaatcat; repressed by NsrR. Weak evidence.
